A drug

## Properties
- Formula: C9H13NO3
- Exact mass: 183.0895
- Mol weight: 183.20

## Efficacy
- Antihypertensive, Vasoconstrictor, alpha2-Adrenergic receptor agonist

## Targets
- ADRA2

## Class
- Cardiovascular agent
- DG01456  Adrenergic receptor agonist
- DG01450  alpha-Adrenergic receptor agonist
- DG01449  alpha2-Adrenergic receptor agonist
- DG01951  Catecholamine adrenergic receptor agonist

This drug is Levonordefrin (USP).
KEGG drug D02388
Also called: Corbadrine (INN); Neo-cobefrin (TN)

## Classification
- Drug groups > Cardiovascular agent > DG01456  Adrenergic receptor agonist > DG01450  alpha-Adrenergic receptor agonist > DG01449  alpha2-Adrenergic receptor agonist
- Drug groups > Cardiovascular agent > DG01951  Catecholamine adrenergic receptor agonist
- Target-based classification of drugs > G Protein-coupled receptors > Rhodopsin family > Adrenaline > ADRA2

## Comment
- Metabolite of Methyldopa
- Same as: C11768

## Cross-references
- CAS: 829-74-3
- PubChem: 7849447
- LigandBox: D02388
- NIKKAJI: J7.129C
